Caption: Potential mechanism by which SynGAP regulates light entrainment capacity in the SCN. In this model, photic input drives glutamate release from retinohypothalamic (RHT) nerve terminals, which triggers Gefs (guanine nucleotide exchange factors)-mediated exchange of GDP for GTP in Ras. In its activated, GTP-loaded, form, Ras stimulates MAPK pathway activation. By stimulating the conversion of GTP to GDP, SynGAP functions as a negative regulator of this glutamate/RAS/MAPK signaling cassette. This negative regulatory effect of SynGAP can be reduced via its phosphorylation by CaMKII, which leads to its dispersion from dendritic spines. In Syngap1 heterozygous mice, a reduced level of negative regulation of Ras GTP hydrolysis is predicted to trigger prolonged light-evoked Ras signaling, which in turn, would lead to enhanced MAPK activity (either peak levels or duration of activation). Potential mechanisms by which enhanced MAPK signaling leads to an increase in light-evoked clock entrainment are listed
Paper: SynGAP is expressed in the murine suprachiasmatic nucleus and regulates circadian-gated locomotor activity and light-entrainment capacity. Sydney Aten, et al. Eur J Neurosci. ;53(3):732-749. PMC8378739, F7
Pathway figure: SynGAP is expressed in the murine suprachiasmatic nucleus and regulates circadian-gated locomotor activity and light-entrainment capacity
